Pathway figure: Hypothetical model of molecular determinants of CLL cell survival, proliferation and migration in the PB, BM and LN microenvironments
Paper: Chronic Lymphocytic Leukemia Cells in a Lymph Node Microenvironment Depict Molecular Signature Associated with an Aggressive Disease. Amit K Mittal, et al. Mol Med. 2014;20(1):290-301. PMC4107103, F6
Automatic matches of the figure's words to Homo sapiens gene names (unchecked): CCL3, SYK, BCR, BTK, CAV1, BATF, CXCL13, RELB, TRAF2, CCND2, IL6, CXCR5, CCR7, TRAF1, FCER2, RELA, CXCR4, CD44, BCL2A1, CXCL12

Caption: A hypothetical model of molecular determinants of CLL cell survival, proliferation and migration in the PB, BM and LN microenvironments. Peripheral blood: CLL cells use different NF-κB– and MAPK-associated genes for survival and proliferation. PB-CLL cells express chemokine receptors, which stimulate PB-CLL migration to the LN or BM. Lymph nodes: CLL cells attract stromal cells to form a suitable microenvironment. Here, CLL cells undergo chronic activation via the BCR, BAFF/APRIL, NF-κB, MAPK and PI3K/Akt pathways, which leads to survival and proliferation. In addition, because of expression of a tolerogenic signature in LN-CLL, the immune cells are tolerogenic and unable to identify or kill CLL cells in LNs; Bone marrow: CLL cells attract stromal cells to form a suitable microenvironment. Here, CLL cells use different NF-κB and MAPK pathway genes for survival and proliferation.
